Magnosalicin
KEGG compound C10657

## Properties
Formula: C24H32O7
Exact mass: 432.2148
Mol weight: 432.51

## Classification
Phytochemical compounds > Phenylpropanoids > Lignans > Lignans

## Cross-references
CAS: 93376-03-5
PubChem: 12840
KNApSAcK: C00002612
NIKKAJI: J442.534K
